Reaction class: C1a-C1x:*-C1z:C1z-C1z; C2y-C1y:*-*:C1x+C1z+C2y-C1x+C1z+C1z; C2y-C1z:*-C1x:C1x+C1z+C2y-C1x+C1z+C1y
KEGG reaction class RC00994 (atom-type changes at the reaction centre, the different atoms and the matched atoms)

Substrate-product pairs
- Obtusifoliol / Cycloeucalenol

Reactions
- Cycloeucalenol <=> Obtusifoliol (R03775)

Pathways
- Steroid biosynthesis (rn00100)
- Metabolic pathways (rn01100)
- Biosynthesis of secondary metabolites (rn01110)

Orthologs
- cycloeucalenol cycloisomerase [EC:5.5.1.9] (K08246)
